Isopentenyl diphosphate biosynthesis via DXP pathway in Geobacillus kaustophilus (strain HTA426)

Class: Isoprenoid biosynthesis

Sub-pathway: isopentenyl diphosphate from 1-deoxy-D-xylulose 5-phosphate
Step 1 of 6: 1-deoxy-D-xylulose 5-phosphate reductoisomerase, gene dxr (GK1255), UniProt Q5L0J6, EC 1.1.1.267
  1-deoxy-D-xylulose 5-phosphate + NADPH + H(+) => 2-C-methyl-D-erythritol 4-phosphate + NADP(+) [RHEA:13717]
  Cofactors: Mg(2+), Mn(2+)
  Function: Catalyzes the NADPH-dependent rearrangement and reduction of 1-deoxy-D-xylulose-5-phosphate (DXP) to 2-C-methyl-D-erythritol 4-phosphate (MEP).
  Evidence for the pathway: by sequence model
Step 2 of 6: 2-C-methyl-D-erythritol 4-phosphate cytidylyltransferase, gene ispD (GK0081), UniProt Q5L433, EC 2.7.7.60
  2-C-methyl-D-erythritol 4-phosphate + CTP + H(+) = 4-CDP-2-C-methyl-D-erythritol + diphosphate [RHEA:13429]
  Evidence for the pathway: by sequence model
Step 3 of 6: 4-diphosphocytidyl-2-C-methyl-D-erythritol kinase, gene ispE (GK0039), UniProt Q5L3V4, EC 2.7.1.148
  4-CDP-2-C-methyl-D-erythritol + ATP = 4-CDP-2-C-methyl-D-erythritol 2-phosphate + ADP + H(+) [RHEA:18437]
  Function: Catalyzes the phosphorylation of the position 2 hydroxy group of 4-diphosphocytidyl-2C-methyl-D-erythritol.
  Evidence for the pathway: by sequence model
Step 4 of 6: 2-C-methyl-D-erythritol 2,4-cyclodiphosphate synthase, gene ispF (GK0082), UniProt Q5L432, EC 4.6.1.12
  4-CDP-2-C-methyl-D-erythritol 2-phosphate = 2-C-methyl-D-erythritol 2,4-cyclic diphosphate + CMP [RHEA:23864]
  Cofactors: a divalent metal cation
  Evidence for the pathway: by sequence model
Step 5 of 6: 4-hydroxy-3-methylbut-2-en-1-yl diphosphate synthase (flavodoxin), gene ispG (GK2466), UniProt Q5KX35, EC 1.17.7.3
  (2E)-4-hydroxy-3-methylbut-2-enyl diphosphate + oxidized [flavodoxin] + H2O + 2 H(+) = 2-C-methyl-D-erythritol 2,4-cyclic diphosphate + reduced [flavodoxin] [RHEA:43604]
  Cofactors: [4Fe-4S] cluster
  Evidence for the pathway: by sequence model
Step 6 of 6: 4-hydroxy-3-methylbut-2-enyl diphosphate reductase, gene ispH (GK2477), UniProt Q5KX24, EC 1.17.7.4
  isopentenyl diphosphate + 2 oxidized [2Fe-2S]-[ferredoxin] + H2O = (2E)-4-hydroxy-3-methylbut-2-enyl diphosphate + 2 reduced [2Fe-2S]-[ferredoxin] + 2 H(+) [RHEA:24488]
  dimethylallyl diphosphate + 2 oxidized [2Fe-2S]-[ferredoxin] + H2O = (2E)-4-hydroxy-3-methylbut-2-enyl diphosphate + 2 reduced [2Fe-2S]-[ferredoxin] + 2 H(+) [RHEA:24825]
  Cofactors: [4Fe-4S] cluster
  Evidence for the pathway: by sequence model
